Functional roles, each with the reactions it catalyses.

DNA-binding protein HBsu
  (nothing) <=> DNA replication (rxn13783)

These steps belong to the SEED subsystem DNA structural proteins, bacterial.
Class: DNA Metabolism